MNXR114727: reaction in the MetaNetX namespace

Reaction: NDP-4-oxo-6-deoxy-D-mannose = NDP-D-mannose
Not balanced or not checked.
Compounds:
- NDP-4-oxo-6-deoxy-D-mannose (MNXM165008; keggC:C21315), C11H19O14P2*, charge 0, SMILES [*][C@@H]1O[C@H](COP(=O)(O)OP(=O)(O)O[C@H]2O[C@H](C)C(=O)[C@H](O)[C@@H]2O)[C@@H](O)[C@H]1O
- NDP-D-mannose (MNXM165009; keggC:C21314), C11H21O15P2*, charge 0, SMILES [*][C@@H]1O[C@H](COP(=O)(O)OP(=O)(O)O[C@H]2O[C@H](CO)[C@@H](O)[C@H](O)[C@@H]2O)[C@@H](O)[C@H]1O

The same reaction in each source database:
- KEGG R11430: NDP-D-mannose <=> NDP-4-oxo-6-deoxy-D-mannose
